The BMP-2 signaling pathway
Bone Morphogenic Protein-2 Signaling in Human Disc Degeneration and Correlation to the Pfirrmann MRI Grading System. Alex M. Hollenberg, et al. Spine J. ;21(7):1205-1216. PMC8356724, F1

Upon BMP-2 binding to two serine/threonine kinase receptors (type I and type II), the type II receptor transphosphorylates the type I receptor (e.g., ALK3). After becoming active, the type I receptor phosphorylates SMAD1/5/8 to propagate the signal into the cell. pSMAD1/5/8 then forms a hetero-oligomeric complex with SMAD4, where together they translocate to the nucleus to interact with specific transcription factors (TF) to regulate target gene expression.

Possible Homo sapiens genes, matched automatically to the figure's text: BMP2, SMAD5, SMAD1, SMAD4, TF
